Reaction: 5-(methylsulfanyl)-alpha-D-ribose 1-phosphate + 6-methyladenine = 5'-Deoxy-5'-(methylthio)-6-methylaminopurine-ribonucleoside + phosphate
Not balanced or not checked.
Compounds:
- 5-(methylsulfanyl)-alpha-D-ribose 1-phosphate (MNXM1363840; chebi:58533), C6H11O7PS, charge -2, SMILES CSC[C@H]1O[C@H](OP(=O)([O-])[O-])[C@H](O)[C@@H]1O
- 6-methyladenine (MNXM14989; chebi:28871), C6H7N5, charge 0, SMILES CNC1=C2N=CNC2=NC=N1
- 5'-Deoxy-5'-(methylthio)-6-methylaminopurine-ribonucleoside (MNXM166495; sabiorkM:28234)
- phosphate (MNXM9; chebi:43474), HO4P, charge -2, SMILES [H]OP(=O)([O-])[O-]

The same reaction in each source database:
- SABIO-RK: 5-Methylthio-D-ribose 1-phosphate + 6-Methylaminopurine = Phosphate + 5'-Deoxy-5'-(methylthio)-6-methylaminopurine-ribonucleoside

Names: S-methyl-5'-thioadenosine phosphorylase
EC numbers: 2.4.2.28 (S-methyl-5'-thioadenosine phosphorylase)
Source identifiers: SABIO-RK 12989
MetaNetX MNXR131657
